Reaction: orotate (MNXM235) [side 1] = orotate (MNXM235) [side 2]
Mass and charge balanced. Transport between compartments.
Compounds:
- orotate (MNXM235; chebi:30839), C5H3N2O4, charge -1, SMILES O=C1C=C(C(=O)[O-])NC(=O)N1

The same reaction in each source database:
- BiGG: Orotate C5H3N2O4 [model boundary] = Orotate C5H3N2O4 [extracellular]
- BiGG: Orotate C5H3N2O4 [periplasm] = Orotate C5H3N2O4 [extracellular]
- BiGG: Orotate C5H3N2O4 [mitochondrion] = Orotate C5H3N2O4 [cytosol]
- BiGG: Orotate C5H3N2O4 [cytosol] = Orotate C5H3N2O4 [extracellular]
- ModelSEED: Orotate [inside] = Orotate [outside]
- ModelSEED: Orotate [outside] = Orotate [inside]
- VMH: Orotate [extracellular] => Orotate [cytosol]

Names: Orotate exchange; Orotate transport via diffusion (extracellular to periplasm); Orotate mitochondiral transport; Postulated transport reaction; EX_orot_e; OROTtex; Orotate transport via diffusion; JM_Cre_691; JM_Cre_693

Source identifiers: BiGG EX_orot_e, BiGG OROTtex, BiGG orottm, BiGG r0839, ModelSEED rxn09050, ModelSEED rxn10908, ModelSEED rxn34149, ModelSEED rxn34150, VMH r0839
MetaNetX MNXR102230
